Regulon: Cobalamin regulon
Organism: Pseudomonas entomophila L48
Source: RegPrecise 3
Regulator type: RNA regulatory element
Size: 23 genes in 6 operons
Method: comparative genomics reconstruction; positions are relative to the first gene's start codon
Biological process: Cobalamin biosynthesis
Effector: Adenosylcobalamin
Regulator family: RF00174
Regulog: Cobalamin - Pseudomonadaceae

Regulated operons:
Operon cbtB-cbtA-cobE-cbiF
  Element: TGCTAGCGCATTGCG... at -333 (score 102.9)
  cbtB (PSEEN2431): hypothetical protein
  cbtA (PSEEN2429): Predicted cobalt transporter CbtA
  cobE (PSEEN2428): Cobalamin biosynthesis protein CobE
  cbiF (PSEEN2427): Cobalt-precorrin-4 C11-methyltransferase (EC 2.1.1.133)
Operon cobW-PSEEN2433-chII-chlD
  Element: TAGCCTTGCCGCTTC... at -299 (score 97.5)
  cobW (PSEEN2432): CobW GTPase involved in cobalt insertion for B12 biosynthesis
  PSEEN2433: CobN component of cobalt chelatase involved in B12 biosynthesis
  chII (PSEEN2434): ChlI component of cobalt chelatase involved in B12 biosynthesis
  chlD (PSEEN2435): ChlD component of cobalt chelatase involved in B12 biosynthesis
Operon btuB
  Element: CAGATGCGCGCCAGT... at -315 (score 117)
  btuB (PSEEN2012): Outer membrane vitamin B12 receptor BtuB
Operon btuD-btuF-btuC
  Element: ATGCGCCCCTTGTTT... at -314 (score 109)
  btuD (PSEEN3066): Vitamin B12 ABC transporter, ATPase component BtuD
  btuF (PSEEN3067): Vitamin B12 ABC transporter, B12-binding component BtuF
  btuC (PSEEN3068): Vitamin B12 ABC transporter, permease component BtuC
Operon cbiW
  Element: CATGCCGCCCAGTTT... at -297 (score 104)
  cbiW (PSEEN2578): Putative 2Fe-2S ferredoxin CbiW involved in B12 biosynthesis
Operon btuR-cbiA-bluB-cbiB-cobD-cbiP-cobU-cobT-cobC-cobS
  Element: CTTCGCGGCGTGTTT... at -330 (score 96.2)
  btuR (PSEEN1378): Cob(I)alamin adenosyltransferase (EC 2.5.1.17)
  cbiA (PSEEN1379): Cobyrinic acid A,C-diamide synthase
  bluB (PSEEN1380): Cobalamin biosynthesis protein BluB @ 5,6-dimethylbenzimidazole synthase, flavin destructase family
  cbiB (PSEEN1381): Adenosylcobinamide-phosphate synthase
  cobD (PSEEN1382): L-threonine 3-O-phosphate decarboxylase (EC 4.1.1.81)
  cbiP (PSEEN1383): Cobyric acid synthase
  cobU (PSEEN1384): Adenosylcobinamide-phosphate guanylyltransferase (EC 2.7.7.62)
  cobT (PSEEN1385): Nicotinate-nucleotide--dimethylbenzimidazole phosphoribosyltransferase (EC 2.4.2.21)
  cobC (PSEEN1386): Alpha-ribazole-5'-phosphate phosphatase (EC 3.1.3.73)
  cobS (PSEEN1387): Cobalamin synthase
